Relations of Homo sapiens HNF1A in PhosphoSitePlus, through Pathway Commons

HNF1A has its phosphorylation controlled by ATM [PMID 11980910, 24275569, 24821553]; DYRK1B [PMID 11980910, 24275569, 24821553].